Influence of cold-stimulated adipocyte supernatant on the expression of adhesion-related molecules in Schwann cell line
Influence of cold-stimulated adipocyte supernatant on the expression of adhesion-related molecules in Schwann cell line. Tiefeng Zhang, et al. Biochem Biophys Rep. 2023 Sep;35:101523. PMC10388730, F6

Kyoto Encyclopedia of Genes and Genomes pathway analysis. “Mitogen-activated protein kinase signaling pathway” (ko04010) enrichment was repressed (q < 0.05) in Schwann cells treated with cold-stimulated adipocyte supernatant.

Possible Homo sapiens genes, matched automatically to the figure's text: BDNF, TNF, EGF, FAS, CD14, TRAF6, TRAF2, DAXX, TAB2, ECSIT, RAF1, HP, FLNA, CRKL, MPI, NLK, MAK, JUND, MAX, SRF, COIL
